Left side:
- (1R,2R,3R)-prephytoene diphosphate [(1R,2R,3R)-prephytoene diphosphate(3−)]: CHEBI:58011; formula C40H65O7P2, charge -3; SMILES CC(C)=CCC/C(C)=C/CC/C(C)=C/CC/C(C)=C/[C@@H]1[C@@H](COP(=O)([O-])OP(=O)([O-])[O-])[C@]1(C)CC/C=C(\C)CC/C=C(\C)CCC=C(C)C
- NADPH [NADPH(4−)]: CHEBI:57783; formula C21H26N7O17P3, charge -4; SMILES NC(=O)C1=CN([C@@H]2O[C@H](COP(=O)([O-])OP(=O)([O-])OC[C@H]3O[C@@H](n4cnc5c(N)ncnc54)[C@H](OP(=O)([O-])[O-])[C@@H]3O)[C@@H](O)[C@H]2O)C=CC1
- H(+) [hydron]: CHEBI:15378; formula H, charge 1; SMILES [H+]
Right side:
- all-trans-lycopaoctaene [lycopaoctaene]: CHEBI:142538; formula C40H66, charge 0; SMILES CC(C)=CCC/C(C)=C/CC/C(C)=C/CC/C(C)=C/CC/C=C(\C)CC/C=C(\C)CC/C=C(\C)CCC=C(C)C
- diphosphate [diphosphate(3−)]: CHEBI:33019; formula HO7P2, charge -3; SMILES O=P([O-])([O-])OP(=O)([O-])O
- NADP(+) [NADP(3−)]: CHEBI:58349; formula C21H25N7O17P3, charge -3; SMILES NC(=O)c1ccc[n+]([C@@H]2O[C@H](COP(=O)([O-])OP(=O)([O-])OC[C@H]3O[C@@H](n4cnc5c(N)ncnc54)[C@H](OP(=O)([O-])[O-])[C@@H]3O)[C@@H](O)[C@H]2O)c1
Reaction SMILES (left to right): CC(C)=CCC/C(C)=C/CC/C(C)=C/CC/C(C)=C/[C@@H]1[C@@H](COP(=O)([O-])OP(=O)([O-])[O-])[C@]1(C)CC/C=C(\C)CC/C=C(\C)CCC=C(C)C.NC(=O)C1=CN([C@@H]2O[C@H](COP(=O)([O-])OP(=O)([O-])OC[C@H]3O[C@@H](N4C=NC5=C4N=CN=C5N)[C@H](OP(=O)([O-])[O-])[C@@H]3O)[C@@H](O)[C@H]2O)C=CC1.[H+]>>CC(C)=CCC/C(C)=C/CC/C(C)=C/CC/C(C)=C/CC/C=C(\C)CC/C=C(\C)CC/C=C(\C)CCC=C(C)C.O=P([O-])([O-])OP(=O)([O-])O.NC(=O)C1=CC=C[N+]([C@@H]2O[C@H](COP(=O)([O-])OP(=O)([O-])OC[C@H]3O[C@@H](N4C=NC5=C4N=CN=C5N)[C@H](OP(=O)([O-])[O-])[C@@H]3O)[C@@H](O)[C@H]2O)=C1
Status: approved, chemically balanced.

Literature: PMID:28813599, PMID:27050299

These participants make up RHEA:58180: (1R,2R,3R)-prephytoene diphosphate + NADPH + H(+) = all-trans-lycopaoctaene + diphosphate + NADP(+)
Cross-references: MetaCyc RXN-19159
Comment: RHEA:58180 part of RHEA:58176
